# small proline-rich protein
KEGG ortholog K28331
Symbol: SPRR

## Pathways
Cornified envelope formation (map04382)

## Genes in model organisms
Homo sapiens (human): SPRR5, SPRR4, SPRR1A, SPRR1B, SPRR2A, SPRR2B, SPRR2D, SPRR2E, SPRR2F, SPRR2G, SPRR3
Mus musculus (house mouse): Sprr1a, Sprr1b, Sprr2b, Sprr2d, Sprr2e, Sprr2g, Sprr2h, Sprr2i, Sprr2k, Sprr3, Sprr4
Rattus norvegicus (rat): Sprr4, Sprr2l2, Sprr2f, 102550512, Sprr2d, 102550890, 102552542, Sprr2b, 102552940, 103691627, Sprr2a2, Sprr2a, Sprr2l1, Sprr3, Sprr1a, Sprr1b

## References
Gibbs S et al. Molecular characterization and evolution of the SPRR family of keratinocyte differentiation markers encoding small proline-rich proteins. Genomics 16:630-7 (1993) PMID:8325635
Cabral A et al. SPRR4, a novel cornified envelope precursor: UV-dependent epidermal expression and selective incorporation into fragile envelopes. J Cell Sci 114:3837-43 (2001) doi:10.1242/jcs.114.21.3837
Ziegler C et al. The long non-coding RNA LINC00941 and SPRR5 are novel regulators of human epidermal homeostasis. EMBO Rep 20:embr.201846612 (2019) doi:10.15252/embr.201846612
